EC 3.2.1.4: cellulase (BRENDA) (part 27 of 49)
Reaction: endohydrolysis of (1->4)-beta-D-glucosidic linkages in cellulose, lichenin and cereal beta-D-glucans

Variants (continued):
- Q40A/D99A (97% of wild-type activity, temperature of the midpoint of the thermal denaturation transition is decreased by 5.0°C); uncultured bacterium [Okano 2015]
- Q42N/K43N (site-directed mutagenesis, the mutant shows highly reduced activity compared to the wild-type enzyme); Reticulitermes speratus [Ni 2010]
- R102A (activity towards carboxymethyl cellulose is 0.67% of wild-type activity); Pyrococcus horikoshii [Kang 2007b]
- R156A (kcat/KM for p-nitrophenyl cellobiose is 10fold lower than wild-type value); Pyrococcus horikoshii [Kim 2007]
- R60A (about 45% of wild-type activity); Thermotoga maritima [Cheng 2012]
- R60K (about 70% of wild-type activity); Thermotoga maritima [Cheng 2012]
- R78A (activity with phosphoric acid-swollen cellulose is less than 1.3% of the wild-type activity, activity with carboxymethylcellulose is less than 0.9% of the wild-type activity, activity with bacterial microcrystalline cellulose is less than 18.7% of the wild-type activity); Thermobifida fusca [Andre 2003]
- R78K (activity with phosphoric acid-swollen cellulose is 54% of the wild-type activity, activity with carboxymethylcellulose is 15% of the wild-type activity, activity with bacterial microcrystalline cellulose is 52% of the activity with wild-type enzyme); Thermobifida fusca [Andre 2003]
- S127C/A165C (site-directed mutagenesis, introduction of a disulfide bond into mutant DSB2, the mutant enzyme displays 15-21% increased specific activity against carboxymethylcellulose and beta-glucan, and increased thermostability compared to wild-type enzyme EGLII); Talaromyces verruculosus [Bashirova 2019]
- S173A (site-directed mutagenesis, the mutant shows highly reduced activity compared to the wild-type enzyme); Reticulitermes speratus [Ni 2010]
- S183T improved thermal stability; Phanerodontia chrysosporium [Ito 2013]
- S213C/A296C (introduction of disulfide bond for stabilization of the catalytic domain, melting temperature 55.3°C, decrease in activity with filter paper and avicel); Trichoderma reesei [Zhang 2014a]
- S22P thermostability similar to wild-type; Phanerodontia chrysosporium [Ito 2013]
- S25A (site-directed mutagenesis, almost inactive mutant); Reticulitermes speratus [Ni 2010]
- S319A (site-directed mutagenesis, the mutant shows reduced activity at different pH values compared to the wild-type enzyme); Cellulomonas fimi [Cockburn 2011]
- S319D (site-directed mutagenesis, almost inactive mutant, residual activity ta pH 7.0); Cellulomonas fimi [Cockburn 2011]
- S319H (site-directed mutagenesis, almost inactive mutant, residual activity ta pH 7.0); Cellulomonas fimi [Cockburn 2011]
- S319K (site-directed mutagenesis, almost inactive mutant, residual activity ta pH 7.0); Cellulomonas fimi [Cockburn 2011]
- S319R (site-directed mutagenesis, almost inactive mutant, residual activity ta pH 7.0); Cellulomonas fimi [Cockburn 2011]
- S365P (increase in specific activity); Clostridium cellulovorans [Kim 2016b]
- S90D (site-directed mutagenesis, the mutant shows highly reduced activity compared to the wild-type enzyme); Reticulitermes speratus [Ni 2010]
- T112S improved thermal stability; Phanerodontia chrysosporium [Ito 2013]
- T130I/S134Q improved thermal stability; Phanerodontia chrysosporium [Ito 2013]
- T130I/S134Q/M259I/A241E/S183T/Q307R/A309S temperature required to reduce the initial activity by 50% within 120 min is increased by 4.4 degrees compared to wild-type; Phanerodontia chrysosporium [Ito 2013]
- T130I/S134Q/M259I/A241E/S183T/Q307R/A309S/T112S/N125K/Q204K/F206Y/I365 temperature required to reduce the initial activity by 50% within 120 min is increased by 5.4 degrees compared to wild-type, specific activity is the same as wild-type; Phanerodontia chrysosporium [Ito 2013]
- T157I/G251D/V259D (random mutagenesis, the mutant shows increased activity with carboxymethyl cellulose compared to the wild-type enzyme); Streptomyces sp. G12 [Cecchini 2018]
- T160A (kcat/KM for p-nitrophenyl cellobiose is nearly identical to wild-type value); Pyrococcus horikoshii [Kim 2007]
- T243C/A375C (introduction of an additional disulfide bridge, improves thermostability); Rasamsonia emersonii [Voutilainen 2010]
- T32I/N39D/K120E/S248G/S283G/S308P/R314G/I370N/L374P/N403D/N451D/S467N (S78 mutant, DNA shuffling. Higher hydrolytic activities than the wild-type enzyme); Bacillus subtilis [Lin 2009]
- T342HI365V improved thermal stability; Phanerodontia chrysosporium [Ito 2013]
- T57N/E53D/S79P/T80E/V101I/S133R/N155E/G189S/F191V/T233V/G239E/V265T/D271Y/G293A7S309W/S318P (thermostable mutant combining previously identified stabilizing mutations. Mutant has an optimal temperature 17°C higher than wild type and hydrolyzes 1.5 times as much cellulose over 60 h at its optimum temperature compared to the wild type enzyme at its optimal temperature); Trichoderma reesei [Trudeau 2014]
- T67N/D142E/S218N/V242D/D330E (random mutagenesis, the mutant shows increased activity with carboxymethyl cellulose compared to the wild-type enzyme); Streptomyces sp. G12 [Cecchini 2018]
- V210C (Tm is 0.1°C higher than wild-type value, specific activity is 1.8fold of the wild-type value); Trichoderma reesei [Sandgren 2005]
- V210C (Tm is identical to wild-type value, specific activity is 80% of wild-type value); Trichoderma reesei [Sandgren 2005]
- V74A/K120E/D272G/K337E/S355P/D459G/K479E/K482E/K491N (M44 mutant, random mutation. Higher hydrolytic activities than the wild-type enzyme, shows 1.56fold increase in activity); Bacillus subtilis [Lin 2009]
- V74A/K120E/D272G/K337E/S355P/T449I/D459G/K479E/K482E/D488N/K491N (M44-11 mutant, random mutation. Higher hydrolytic activities than the wild-type enzyme); Bacillus subtilis [Lin 2009]
- V9A/K353E (1.4fold increase in activity, mutation might directly affect the substratebinding affinity); Escherichia coli [Lin 2016]
- W154A (about 50% of wild-type activity); Phanerodontia chrysosporium [Godoy 2018]
- W209S (active site mutant); Thermobifida fusca [Rudsander 2008]
- W256A (active site mutant); Thermobifida fusca [Rudsander 2008]
- W313G (active site mutant); Thermobifida fusca [Rudsander 2008]
- W329C (Cel6B mutant, causes weaker binding to alpha-chitin than wild-type, mutation of residue near the catalytic center); Thermobifida fusca [Li 2008a]
- W332A (Cel6B mutant, causes weaker binding to alpha-chitin than wild-type, mutation of residue near the catalytic center); Thermobifida fusca [Li 2008a]
- W377A (activity towards carboxymethyl cellulose is 1.02% of wild-type activity); Pyrococcus horikoshii [Kang 2007b]
- W377A (complete loss of activity with avicel); Pyrococcus horikoshii [Kim 2011b]
- W82A (75% of the activity with avicel as compared to wild-type enzyme); Pyrococcus horikoshii [Kim 2011b]
- Y171C/L201C (site-directed mutagenesis, introduction of a disulfide bond into mutant DSB3, the mutant enzyme displays 15-21% increased specific activity against carboxymethylcellulose and beta-glucan, and increased thermostability compared to wild-type enzyme EGLII); Talaromyces verruculosus [Bashirova 2019]
- Y173F (1.9fold increased the enzyme's specific activity. Mutation significantly improves the enzymes heat resistance at 80°C and 90°C); Thermochaetoides thermophila [Chen 2018a]
- Y18A (about 80% of wild-type activity); Phanerodontia chrysosporium [Godoy 2018]
- Y206F (Cel9A mutant, causes weaker binding to alpha-chitin than wild-type, mutation of residue near the catalytic center); Thermobifida fusca [Li 2008a]
- Y206F (activity with carboxymethyl cellulose is 7% of wild-type activity, activity with phosphoric acid-swollen cellulose is 4.1% of wild-type activity, activity with bacterial microcrystalline cellulose from Acetobacter xylinum is 8.3% of wild-type activity, mutant enzyme loses about 20% of the initial activity after 15 h at 65°C, compared to 10% loss of wild-type activity); Thermobifida fusca [Zhou 2004]
- Y206S (Cel9A mutant, causes weaker binding to alpha-chitin than wild-type, mutation of residue near the catalytic center); Thermobifida fusca [Li 2008a]
- Y206S (activity with carboxymethyl cellulose is 0.5% of wild-type activity, activity with phosphoric acid-swollen cellulose is 1.3% of wild-type activity, activity with bacterial microcrystalline cellulose from Acetobacter xylinum is 1.8% of wild-type activity); Thermobifida fusca [Zhou 2004]
- Y299A (activity towards carboxymethyl cellulose is 0.21% of wild-type activity); Pyrococcus horikoshii [Kang 2007b]
- Y299F (activity towards carboxymethyl cellulose is 2.15% of wild-type activity. pH-optimum is 8.5, compared to 5.5-6 for wild-type enzyme); Pyrococcus horikoshii [Kang 2007b]
- Y299F (complete loss of activity with avicel); Pyrococcus horikoshii [Kim 2011b]
- Y299F (site-directed mutagenesis, crystal structure determination with bound ligands, the mutant shows reduced activity compare to the wild-type enzyme, and a rare enzyme-substrate complex structure); Pyrococcus horikoshii [Kim 2011a]
- Y30F (1.4fold increased the enzyme's specific activity); Thermochaetoides thermophila [Chen 2018a]
- Y30F/Y173F (mutant shows considerably higher stability at elevated temperatures but does not display the increased catalytic efficiency of its single mutant counterparts); Thermochaetoides thermophila [Chen 2018a]
- Y318A (activity with carboxymethyl cellulose is 5fold higher than wild-type activity, activity with phosphoric acid-swollen cellulose is 28% of wild-type activity, activity with bacterial microcrystalline cellulose from Acetobacter xylinum is 14.2% of wild-type activity, mutant enzyme loses about 30% of the initial activity after 15 h at 65°C, compared to 10% loss of wild-type activity); Thermobifida fusca [Zhou 2004]
- Y318F (activity with carboxymethyl cellulose is 6.7fold higher than wild-type activity, activity with phosphoric acid-swollen cellulose is 75% of wild-type activity, activity with bacterial microcrystalline cellulose from Acetobacter xylinum is 16.6% of wild-type activity); Thermobifida fusca [Zhou 2004]
- Y321A (site-directed mutagenesis, almost inactive mutant, residual activity ta pH 7.0); Cellulomonas fimi [Cockburn 2011]
- Y321F (site-directed mutagenesis, the mutant shows reduced activity at pH values of pH 7 and pH 9, but increased activity at pH 5, compared to the wild-type enzyme); Cellulomonas fimi [Cockburn 2011]
- Y321F/E407A (site-directed mutagenesis, the double mutant shows increased activity at pH 5.0 compared to the wild-type enzyme); Cellulomonas fimi [Cockburn 2011]
- Y321H (site-directed mutagenesis, the mutant shows highly reduced activity at different pH values compared to the wild-type enzyme); Cellulomonas fimi [Cockburn 2011]
- Y321K (site-directed mutagenesis, almost inactive mutant, residual activity ta pH 7.0); Cellulomonas fimi [Cockburn 2011]
- Y321R (site-directed mutagenesis, the mutant shows highly reduced activity at different pH values compared to the wild-type enzyme); Cellulomonas fimi [Cockburn 2011]
- Y326C/G343C (introduction of disulfide bonds for stabilization of the catalytic domain, melting temperature 57.3°C, increase in activity with filter paper and decrease in activity with avicel); Trichoderma reesei [Zhang 2014a]
- Y329F (site-directed mutagenesis, the mutant shows highly reduced activity compared to the wild-type enzyme); Reticulitermes speratus [Ni 2010]
- Y61A (about 120% of wild-type activity); Thermotoga maritima [Cheng 2012]
- Y61del (about 10% of wild-type activity); Thermotoga maritima [Cheng 2012]
- Y61F (about 140% of wild-type activity); Thermotoga maritima [Cheng 2012]
- Y61G (about 170% of wild-type activity. Mutant also shows a wider range of working temperatures than does the wild type, along with retention of the hyperthermostability. The kcat and Km values of Y61G are both higher than those of the wild type. The higher endoglucanase activity is probably due to facile dissociation of the cleaved sugar moiety at the reducing end); Thermotoga maritima [Cheng 2012]
- Y61GG (insertion mutant, about 40% of wild-type activity); Thermotoga maritima [Cheng 2012]
- Y61R (about 70% of wild-type activity); Thermotoga maritima [Cheng 2012]
- Y61W (about 80% of wild-type activity); Thermotoga maritima [Cheng 2012]
- Y66F (mutant with increased activity on 1-ethyl-3-methylimidazolium acetate pretreated biomass. Mutant displays 132% of wild-type activity with carboxymethyl cellulose); Thermotoga maritima [Chen 2013]
- Y73F (activity with carboxymethyl cellulose is 8.4% of wild-type activity, activity with phosphoric acid-swollen cellulose is 5.7% of wild-type activity); Thermobifida fusca [Larsson 2005]
- Y73S (activity with carboxymethyl cellulose is 0.022% of wild-type activity, activity with phosphoric acid-swollen cellulose is 0.088% of wild-type activity); Thermobifida fusca [Larsson 2005]
- Y97F (site-directed mutagenesis, the mutant shows highly reduced activity compared to the wild-type enzyme); Reticulitermes speratus [Ni 2010]
- Y97W (site-directed mutagenesis, the mutant has 3-4fold higher activity towards carboxymethyl cellulose than the wild type enzyme); Reticulitermes speratus [Ni 2010]
- Y97W/K429A (site-directed mutagenesis, the double mutant has 7-13fold higher activity towards carboxymethyl cellulose than the wild type enzyme, the mutations show synegistic effects); Reticulitermes speratus [Ni 2010]

Subunits:
- 1 * 94000, endoglucanase E1, SDS-PAGE; Thermobifida fusca [Robson 1989]
- 2 major protein bands detected by SDS-PAGE, 56000 Da and 62000 Da; Coleus scutellarioides [Wang 1994]
- CcCel6C consists of a distorted seven-stranded beta/alpha barrel and has an enclosed tunnel, that remains wide, structure, overview; Coprinopsis cinerea [Liu 2010]
- STCE1 consists of three distinct domains: an N-terminal catalytic domain (family 45), a linker domain, and a C-terminal carbohydrate-binding module (family 1); Staphylotrichum coccosporum [Koga 2008]
- a multidomain cellulase; Desulfurococcaceae archaeon EBI-244 [Graham 2011]
- domain organization, lack of a carbohydrate binding module; uncultured bacterium [Schroeder 2018]
- enzyme form C2, 33000 Da, is likely to by a trimer of endoglucanase C3, 104000 Da; Acetivibrio cellulolyticus [Robson 1989]
- modeled tertiary structure of NMgh45, overview; uncultured bacterium [Zhao 2018]
- modular enzyme composed of a catalytic domain of family 5 of glycosyl hydrolases, a domain of unknown function, and a dockerin domain responsible for cellulosome assembly. The enzyme is a component of the cellulosome; Ruminococcus albus [Ohara 2000]
- modular enzyme that contains a family 30 carbohydrate-binding modules, CBM, and a family 9 catalytic module at its N-terminal moiety. The CBM is extremely important not only because it mediates the binding of the enzyme to the substrate but also because it participates in the catalytic function of the enzyme or contributes to maintain the correct tertiary structure of the family 9 catalytic module for expressing enzyme activity; Acetivibrio thermocellus [Arai 2003]
- the GH5 endoglucanase exhibits a (betaalpha)8 TIM barrel structure; Rasamsonia emersonii, Stegonsporium opalus [Zheng 2018]
- the content of alpha-helix and beta-sheet increases in 5% butanol solution. The increasing of alpha-helix and beta-sheet content leads to higher activity and better thermostability in butanol solution; Rhodococcus sp. [Zeng 2018]
- the enzyme consists of a glycoside hydrolase family 6 catalytic domain (GH6) and a family 2 carbohydrate binding module (CBM2) that are connected by a linker rich in prolines and threonines; uncultured bacterium [Jensen 2018]
- the enzyme contains two domains, a core domain having a high similarity with endoglucanases family 5 and a cellulose-binding domain having similarities with those of exo-type cellulases of family 1, linked together by a serine-threonine-rich region, peptide mapping, mass spectrometric analysis; Sclerotinia sclerotiorum [Chahed 2014]
- the exoglucanase activity is located in the amino-terminal domain of the enzyme and the endoglucanase activity is located in the carboxy-terminal domain; Caldicellulosiruptor saccharolyticus [Saul 1990]
- the precursor form of CtCel9Q comprises a signal peptide, a glycoside hydrolase family 9 catalytic domain, a type 3c carbohydrate-binding module (CBM), and a type I dockerin domain; Acetivibrio thermocellus [Jeng 2019]
- x * 103500, calculated, x * 93000, SDS-PAGE, truncated form produced by the proteolytic cleavage of the C-terminus; Paenibacillus sp. X4 [Lee 2018]
- x * 127047, the enzyme consists of an N-terminal signal peptide, two glycosyl hydrolase family 5 catalytic modules, two novel carbohydrate-binding modules, two linker sequences, and a C-terminal sequence with an unknown function, MW calculated from sequence; [Eubacterium] cellulosolvens [Yoda 2005]
- x * 130000, mutant enzyme DELTA1-90, SDS-PAGE; Brassica napus [Molhoj 2001]
- x * 15000, 1,4-beta-glucanase I, SDS-PAGE; Pisum sativum [MacLachlan 1988]
- x * 20000, SDS-PAGE; Melanocarpus albomyces [Miettinen-Oinonen 2004a, Miettinen-Oinonen 2004b]
- x * 21000, endoglucanase II, SDS-PAGE; Neurospora crassa [Yazdi 1990]
- x * 22500, about, sequence calculation, x * 37000, recombinant enzyme, SDS-PAGE; uncultured bacterium [Zhao 2018]
- x * 23500, endoglucanase IV, SDS-PAGE; Trichoderma viride [Beldman 1985]
- x * 25000, SDS-PAGE; Trichoderma reesei [Sprey 1992]
- x * 25000, endoglucanase EG25, SDS-PAGE; Chrysosporium lucknowense [Bukhtojarov 2004a]
- x * 26000, SDS-PAGE; Streptomyces sp. [Park 2001]
- x * 27000, SDS-PAGE; Sclerotinia sclerotiorum [Chahed 2014]
- x * 27000, SDS-PAGE of recombinant protein; Ampullaria crossean [Su 2017]
- x * 27000, SDS-PAGE, recombinant protein; Stachybotrys chartarum [You 2016]
- x * 27000, endo-beta-1,4-glucanase EG27, SDS-PAGE; Ampullaria crossean [Li 2005]
- x * 27000, recombinant CelL73, SDS-PAGE; Bacillus subtilis [Li 2009]
- x * 27000, tpe I CMCase, SDS-PAGE, x * 24000, type II CMCase, SDS-PAGE; Streptomyces ruber [El-Sersy 2010]
- x * 28000, SDS-PAGE; Pyrococcus furiosus [Kishishita 2015]
- x * 28000, calculated, x * 28000, and x * 33000, SDS-PAGE of unglycosylated and glycosylated protein, respectively; Batocera horsfieldi [Xia 2013]
- x * 28000, endoglucanase EG28, SDS-PAGE; Chrysosporium lucknowense [Bukhtojarov 2004a]
- x * 29000, catalytic domain, SDS-PAGE; Streptomyces rochei [Irdani 1996]
- x * 29000, chimeric fusion protein CelA-SSO1949-CelA consists of 70 amino acids CelA followed by 163 amino acids SSO1949 and 29 amino acids CelA, SDS-PAGE; Thermotoga maritima, Saccharolobus solfataricus [Kufner 2013]
- x * 30000, SDS-PAGE; Bacillus subtilis [Deka 2013]
- x * 30000, about, recombinant His-tagged enzyme, SDS-PAGE; Fomitopsis palustris [Cha 2018]
- x * 30000, endoglucanase IV, SDS-PAGE; Neurospora crassa [Yazdi 1990]
- x * 31000, SDS-PAGE; Aspergillus niger, uncultured bacterium [Okada 1988, Okada 1985, Zhao 2015]
- x * 31200, SDS-PAGE; Neurospora crassa [Kadowaki 2015]
- x * 32000, SDS-PAGE; Thermoascus aurantiacus [Feldman 1988]
- x * 32000, SDS-PAGE, x * 24500, calculated; Thermochaetoides thermophila [Zhou 2017]
- x * 33297, sequence calculation, x * 34000, SDS-PAGE; Sclerotinia sclerotiorum [Chahed 2014]
- x * 34000, native enzyme, x * 47000, recombinant enzyme expressed in Pichia pastoris; Sclerotinia sclerotiorum [Chahed 2018]
- x * 35000, SDS-PAGE; Thermoascus aurantiacus [Dave 2015]
- x * 35000, about, sequence calculation; Stegonsporium opalus [Zheng 2018]
- x * 35000, endoglucanase 35, SDS-PAGE; Fomitopsis palustris [Yoon 2007]
- x * 35000, endoglucanase Y, SDS-PAGE; Dickeya chrysanthemi [Robson 1989]
- x * 35128, sequence calculation; Saccharolobus shibatae [Boyce 2018]
- x * 35154, enzyme recombinantly expressed in Escherichia coli, calculated from sequence; Saccharolobus solfataricus [Girfoglio 2012]
- x * 35500, enzyme recombinantly expressed in Escherichia coli, SDS-PAGE; Saccharolobus solfataricus [Girfoglio 2012]
- x * 35900, calculated from sequence; Pyrococcus furiosus [Bauer 1999]
- x * 35988, calculated from sequence; Pyrococcus furiosus [Bragatto 2012]

References:
[Beldman 1985] Beldman, G.; Searle-Van Leeuwen, M.F.; Rombouts, F.M.; Voragen, F.G.J. The cellulase of Trichoderma viride. Purification, characterization and comparison of all detectable endoglucanases, exoglucanases and beta-glucosidases (1985), Eur. J. Biochem., 146, 301-308.
[Yazdi 1990] Yazdi, M.T.; Radford, A.; Keen, J.N.; Woodward, J.R. Cellulase production by Neurospora crassa: purification and characterization of cellulolytic enzymes (1990), Enzyme Microb. Technol., 12, 120-123.
[Robson 1989] Robson, L.M.; Chambliss, G.H. Cellulases of bacterial origin (1989), Enzyme Microb. Technol., 11, 626-644.
[MacLachlan 1988] MacLachlan, G. beta-Glucanases from Pisum sativum (1988), Methods Enzymol., 160, 382-391.
[Sprey 1992] Sprey, B.; Uelker, A. Isolation and properties of a low molecular mass endoglucanase from Trichoderma reesei (1992), FEMS Microbiol. Lett., 92, 253-258.
[Okada 1988] Okada, G. Cellulase of Aspergillus niger (1988), Methods Enzymol., 160, 259-264.
[Irdani 1996] Irdani, T.; Perito, B.; Mastromei, G. Characterization of a Streptomyces rochei endoglucanase (1996), Ann. N. Y. Acad. Sci., 782, 173-181.
[Feldman 1988] Feldman, K.A.; Lovett, J.S.; Tsao, G.T. Isolation of the cellulase enzymes from the thermophilic fungus Thermoascus aurantiacus and regulation of enzyme production (1988), Enzyme Microb. Technol., 10, 262-272.
[Okada 1985] Okada, G. Purification and properties of a cellulase from Aspergillus niger (1985), Agric. Biol. Chem., 49, 1257-1265.
[Wang 1994] Wang, Y.; Craker, L.E.; Mao, Z. Purification and characterization of cellulase from leaf abscission zones of coleus (1994), Plant Physiol. Biochem., 32, 467-472.
[Park 2001] Park, C.s.; Kawaguchi, T.; Sumitani, J.i.; Arai, M. Purification and characterization of cellulases (CBH I and EGL 1) produced by thermophilic microorganism Streptomyces sp. M23 (2001), Appl. Biol. Sci., 7, 27-35.
[Ohara 2000] Ohara, H.; Noguchi, J.; Karita, S.; Kimura, T.; Sakka, K.; Ohmiya, K. Sequence of egV and properties of EgV, a Ruminococcus albus endoglucanase containing a dockerin domain (2000), Biosci. Biotechnol. Biochem., 64, 80-88.
[Miettinen-Oinonen 2004a] Miettinen-Oinonen, A.; Londesborough, J.; Joutsjoki, V.; Lantto, R.; Vehmaanpera, J. Three cellulases from Melanocarpus albomyces for textile treatment at neutral pH (2004), Enzyme Microb. Technol., 34, 332-341.
[Arai 2003] Arai, T.; Araki, R.; Tanaka, A.; Karita, S.; Kimura, T.; Sakka, K.; Ohmiya, K. Characterization of a cellulase containing a family 30 carbohydrate-binding module (CBM) derived from Clostridium thermocellum CelJ: importance of the CBM to cellulose hydrolysis (2003), J. Bacteriol., 185, 504-512.
[Molhoj 2001] Molhoj, M.; Ulvskov, P.; Dal Degan, F. Characterization of a functional soluble form of a Brassica napus membrane-anchored endo-1,4-beta-glucanase heterologously expressed in Pichia pastoris (2001), Plant Physiol., 127, 674-684.
[Andre 2003] Andre, G.; Kanchanawong, P.; Palma, R.; Cho, H.; Deng, X.; Irwin, D.; Himmel, M.E.; Wilson, D.B.; Brady, J.W. Computational and experimental studies of the catalytic mechanism of Thermobifida fusca cellulase Cel6A (E2) (2003), Protein Eng., 16, 125-134.
[Li 2005] Li, Y.H.; Guo, R.; Yin, Q.Y.; Ding, M.; Zhang, S.L.; Xu, G.J.; Zhao, F.K. Purification and characterization of two endo-beta-1,4-glucanases from mollusca, Ampullaria crossean (2005), Acta Biochim. Biophys. Sin., 37, 702-708.
[Yoda 2005] Yoda, K.; Toyoda, A.; Mukoyama, Y.; Nakamura, Y.; Minato, H. Cloning, sequencing, and expression of a Eubacterium cellulosolvens 5 gene encoding an endoglucanase (Cel5A) with novel carbohydrate-binding modules, and properties of Cel5A (2005), Appl. Environ. Microbiol., 71, 5787-5793.
[Zhou 2004] Zhou, W.; Irwin, D.C.; Escovar-Kousen, J.; Wilson, D.B. Kinetic studies of Thermobifida fusca Cel9A active site mutant enzymes (2004), Biochemistry, 43, 9655-9663.
[Larsson 2005] Larsson, A.M.; Bergfors, T.; Dultz, E.; Irwin, D.C.; Roos, A.; Driguez, H.; Wilson, D.B.; Jones, T.A. Crystal structure of Thermobifida fusca endoglucanase Cel6A in complex with substrate and inhibitor: the role of tyrosine Y73 in substrate ring distortion (2005), Biochemistry, 44, 12915-12922.
[Bukhtojarov 2004a] Bukhtojarov, F.E.; Ustinov, B.B.; Salanovich, T.N.; Antonov, A.I.; Gusakov, A.V.; Okunev, O.N.; Sinitsyn, A.P. Cellulase complex of the fungus Chrysosporium lucknowense: isolation and characterization of endoglucanases and cellobiohydrolases (2004), Biochemistry, 69, 542-551.
[Sandgren 2005] Sandgren, M.; Stahlberg, J.; Mitchinson, C. Structural and biochemical studies of GH family 12 cellulases: improved thermal stability, and ligand complexes (2005), Prog. Biophys. Mol. Biol., 89, 246-291.
[Kim 2007] Kim, H.W.; Takagi, Y.; Hagihara, Y.; Ishikawa, K. Analysis of the putative substrate binding region of hyperthermophilic endoglucanase from Pyrococcus horikoshii (2007), Biosci. Biotechnol. Biochem., 71, 2585-2587.
[Kang 2007b] Kang, H.J.; Ishikawa, K. Analysis of active center in hyperthermophilic cellulase from Pyrococcus horikoshii (2007), J. Microbiol. Biotechnol., 17, 1249-1253.
[Yoon 2007] Yoon, J.J.; Cha, C.J.; Kim, Y.S.; Son, D.W.; Kim, Y.K. The brown-rot basidiomycete Fomitopsis palustris has the endo-glucanases capable of degrading microcrystalline cellulose (2007), J. Microbiol. Biotechnol., 17, 800-805.
[Koga 2008] Koga, J.; Baba, Y.; Shimonaka, A.; Nishimura, T.; Hanamura, S.; Kono, T. Purification and characterization of a new family 45 endoglucanase, STCE1, from Staphylotrichum coccosporum and its overproduction in Humicola insolens (2008), Appl. Environ. Microbiol., 74, 4210-4217.
[Lin 2009] Lin, L.; Meng, X.; Liu, P.; Hong, Y.; Wu, G.; Huang, X.; Li, C.; Dong, J.; Xiao, L.; Liu, Z. Improved catalytic efficiency of endo-beta-1,4-glucanase from Bacillus subtilis BME-15 by directed evolution (2009), Appl. Microbiol. Biotechnol., 82, 671-679.
[Rudsander 2008] Rudsander, U.J.; Sandstrom, C.; Piens, K.; Master, E.R.; Wilson, D.B.; Brumer Iii, H.; Kenne, L.; Teeri, T.T. Comparative NMR analysis of cellooligosaccharide hydrolysis by GH9 bacterial and plant endo-1,4-beta-glucanases (2008), Biochemistry, 47, 5235-5241.
[Li 2008a] Li, Y.; Wilson, D.B. Chitin binding by Thermobifida fusca cellulase catalytic domains (2008), Biotechnol. Bioeng., 100, 644-652.
[Li 2009] Li, W.; Huan, X.; Zhou, Y.; Ma, Q.; Chen, Y. Simultaneous cloning and expression of two cellulase genes from Bacillus subtilis newly isolated from Golden Takin (Budorcas taxicolor Bedfordi) (2009), Biochem. Biophys. Res. Commun., 383, 397-400.
[Ni 2010] Ni, J.; Takehara, M.; Watanabe, H. Identification of activity related amino acid mutations of a GH9 termite cellulase (2010), Biores. Technol., 101, 6438-6446.
[Liu 2010] Liu, Y.; Yoshida, M.; Kurakata, Y.; Miyazaki, T.; Igarashi, K.; Samejima, M.; Fukuda, K.; Nishikawa, A.; Tonozuka, T. Crystal structure of a glycoside hydrolase family 6 enzyme, CcCel6C, a cellulase constitutively produced by Coprinopsis cinerea (2010), FEBS J., 277, 1532-1542.
[El-Sersy 2010] El-Sersy, N.; Abd-Elnaby, H.; Abou-Elela, G.; Ibrahim, H.; El-Toukhy, N. Optimization, economization and characterization of cellulase produced by marine Streptomyces ruber (2010), Afr. J. Biotechnol., 9, 6355-6364.
[Kim 2011a] Kim, H.W.; Ishikawa, K. Functional analysis of hyperthermophilic endocellulase from Pyrococcus horikoshii by crystallographic snapshots (2011), Biochem. J., 437, 223-230.
[Graham 2011] Graham, J.E.; Clark, M.E.; Nadler, D.C.; Huffer, S.; Chokhawala, H.A.; Rowland, S.E.; Blanch, H.W.; Clark, D.S.; Robb, F.T. Identification and characterization of a multidomain hyperthermophilic cellulase from an archaeal enrichment (2011), Nat. Commun., 2, 375.
[Cockburn 2011] Cockburn, D.; Clarke, A. Modulating the pH-activity profile of cellulase A from Cellulomonas fimi by replacement of surface residues (2011), Protein Eng., 24, 429-437.
[Bauer 1999] Bauer, M.W.; Driskill, L.E.; Callen, W.; Snead, M.A.; Mathur, E.J.; Kelly, R.M. An endoglucanase, EglA, from the hyperthermophilic archaeon Pyrococcus furiosus hydrolyzes beta-1,4 bonds in mixed-linkage (1-->3),(1-->4)-beta-D-glucans and cellulose (1999), J. Bacteriol., 181, 284-290.
[Girfoglio 2012] Girfoglio, M.; Rossi, M.; Cannio, R. Cellulose degradation by Sulfolobus solfataricus requires a cell-anchored endo-beta-1-4-glucanase (2012), J. Bacteriol., 194, 5091-5100.
[Kufner 2013] Kufner, K.; Lipps, G. Construction of a chimeric thermoacidophilic beta-endoglucanase (2013), BMC Biochem., 14, 11.
[Bragatto 2012] Bragatto, J.; Segato, F.; Cota, J.; Mello, D.B.; Oliveira, M.M.; Buckeridge, M.S.; Squina, F.M.; Driemeier, C. Insights on how the activity of an endoglucanase is affected by physical properties of insoluble celluloses (2012), J. Phys. Chem. B, 116, 6128-6136.
[Cheng 2012] Cheng, Y.; Ko, T.; Huang, J.; Wu, T.; Lin, C.; Luo, W.; Li, Q.; Ma, Y.; Huang, C.; Wang, A.; Liu, J.; Guo, R. Enhanced activity of Thermotoga maritima cellulase 12A by mutating a unique surface loop (2012), Appl. Microbiol. Biotechnol., 95, 661-669.
[Xia 2013] Xia, D.; Wei, Y.; Zhang, G.; Zhao, Q.; Zhang, Y.; Xiang, Z.; Lu, C. cDNA cloning, expression, and enzymatic activity of a novel endogenous cellulase from the beetle Batocera horsfieldi (2013), Gene, 514, 62-68.
[Kishishita 2015] Kishishita, S.; Fujii, T.; Ishikawa, K. Heterologous expression of hyperthermophilic cellulases of archaea Pyrococcus sp. by fungus Talaromyces cellulolyticus (2015), J. Ind. Microbiol. Biotechnol., 42, 137-141.
[Chen 2013] Chen, Z.; Pereira, J.H.; Liu, H.; Tran, H.M.; Hsu, N.S.; Dibble, D.; Singh, S.; Adams, P.D.; Sapra, R.; Hadi, M.Z.; Simmons, B.A.; Sale, K.L. Improved activity of a thermophilic cellulase, Cel5A, from Thermotoga maritima on ionic liquid pretreated switchgrass (2013), PLoS ONE, 8, e79725.
[Deka 2013] Deka, D.; Jawed, M.; Goyal, A. Purification and characterization of an alkaline cellulase produced by Bacillus subtilis (AS3) (2013), Prep. Biochem. Biotechnol., 43, 256-270.
[Chahed 2014] Chahed, H.; Ezzine, A.; Mlouka, A.B.; Hardouin, J.; Jouenne, T.; Marzouki, M.N. Biochemical characterization, molecular cloning, and structural modeling of an interesting beta-1,4-glucanase from Sclerotinia sclerotiorum (2014), Mol. Biotechnol., 56, 340-350.
[Saul 1990] Saul, D.J.; Williams, L.C.; Grayling, R.A.; Chamley, L.W.; Love, D.R.; Bergquist, P.L. celB, a gene coding for a bifunctional cellulase from the extreme thermophile "Caldocellum saccharolyticum" (1990), Appl. Environ. Microbiol., 56, 3117-3124.
[Trudeau 2014] Trudeau, D.L.; Lee, T.M.; Arnold, F.H. Engineered thermostable fungal cellulases exhibit efficient synergistic cellulose hydrolysis at elevated temperatures (2014), Biotechnol. Bioeng., 111, 2390-2397.
[Kim 2016b] Kim, S.J.; Joo, J.E.; Jeon, S.D.; Hyeon, J.E.; Kim, S.W.; Um, Y.S.; Han, S.O. Enhanced thermostability of mesophilic endoglucanase Z with a high catalytic activity at active temperatures (2016), Int. J. Biol. Macromol., 86, 269-276.
[Zhang 2014a] Zhang, S.; Wang, Y.; Song, X.; Hong, J.; Zhang, Y.; Yao, L. Improving Trichoderma reesei Cel7B thermostability by targeting the weak spots (2014), J. Chem. Inf. Model., 54, 2826-2833.
[Kadowaki 2015] Kadowaki, M.A.; Camilo, C.M.; Muniz, A.B.; Polikarpov, I. Functional characterization and low-resolution structure of an endoglucanase Cel45A from the filamentous fungus Neurospora crassa OR74A: thermostable enzyme with high activity toward lichenan and beta-glucan (2015), Mol. Biotechnol., 57, 574-588.
[Okano 2015] Okano, H.; Kanaya, E.; Ozaki, M.; Angkawidjaja, C.; Kanaya, S. Structure, activity, and stability of metagenome-derived glycoside hydrolase family 9 endoglucanase with an N-terminal Ig-like domain (2015), Protein Sci., 24, 408-419.
[Zhao 2015] Zhao, C.; Lu, X.; Deng, Y.; Huang, Y.; Liu, B. Purification and characterization of thermostable cellulase from consortium XM70 in terrestrial hot spring with sugarcane bagasse (2015), Trop. J. Pharm. Res., 14, 591-598.
[Dave 2015] Dave, B.; Sudhir, A.; Subramanian, R. Purification and properties of an endoglucanase from Thermoascus aurantiacus (2015), Biotechnol. Rep., 6, 85-90 .
[Miettinen-Oinonen 2004b] Miettinen-Oinonen, A.; Londesborough, J.; Joutsjoki, V.; Lantto, R.; Vehmaanpera, J. Three cellulases from Melanocarpus albomyces for textile treatment at neutral pH (2004), Enzyme Microb. Technol., 34, 332-341 .
[Voutilainen 2010] Voutilainen, S.; Murray, P.; Tuohy, M.; Koivula, A. Expression of Talaromyces emersonii cellobiohydrolase Cel7A in Saccharomyces cerevisiae and rational mutagenesis to improve its thermostability and activity (2010), Protein Eng. Des. Sel., 23, 69-79 .
[Ito 2013] Ito, Y.; Ikeuchi, A.; Imamura, C. Advanced evolutionary molecular engineering to produce thermostable cellulase by using a small but efficient library (2013), Protein Eng. Des. Sel., 26, 73-79 .
[Kim 2011b] Kim, H.; Ishikawa, K. Functional analysis of hyperthermophilic endocellulase from Pyrococcus horikoshii by crystallographic snapshots (2011), Biochem. J., 437, 223-230 .
[Lin 2016] Lin, L.; Fu, C.; Huang, W. Improving the activity of the endoglucanase, Cel8M from Escherichia coli by error-prone PCR (2016), Enzyme Microb. Technol., 86, 52-58 .
[Chahed 2018] Chahed, H.; Boumaiza, M.; Ezzine, A.; Marzouki, M.N. Heterologous expression and biochemical characterization of a novel thermostable Sclerotinia sclerotiorum GH45 endoglucanase in Pichia pastoris (2018), Int. J. Biol. Macromol., 106, 629-635 .
[Zhou 2017] Zhou, Q.; Ji, P.; Zhang, J.; Li, X.; Han, C. Characterization of a novel thermostable GH45 endoglucanase from Chaetomium thermophilum and its biodegradation of pectin (2017), J. Biosci. Bioeng., 124, 271-276 .
[Lee 2018] Lee, J.P.; Kim, Y.A.; Kim, S.K.; Kim, H. Characterization of a multimodular endo-beta-1,4-glucanase (Cel9K) from Paenibacillus sp. X4 with a potential additive for saccharification (2018), J. Microbiol. Biotechnol., 28, 588-596 .
[You 2016] You, S.; He, Y.; Zhu, B.; Wang, B.; Li, D.; Peng, R.; Yao, Q. Expression, purification, biochemical characterization and structural modeling of an endo-beta-1,4-glucanase from Stachybotrys chartarum in Pichia pastoris (2016), J. Pure Appl. Microbiol., 10, 1-10 .
[Su 2017] Su, X.; Geng, X.; Fu, M.; Wu, Y.; Yin, L.; Zhao, F.; Chen, W. High-level expression and purification of a molluskan endoglucanase from Ampullaria crossean in Pichia pastoris (2017), Protein Expr. Purif., 139, 8-13 .
[Chen 2018a] Chen, X.; Li, W.; Ji, P.; Zhao, Y.; Hua, C.; Han, C. Engineering the conserved and noncatalytic residues of a thermostable beta-1,4-endoglucanase to improve specific activity and thermostability (2018), Sci. Rep., 8, 2954 .
[Godoy 2018] Godoy, A.S.; Pereira, C.S.; Ramia, M.P.; Silveira, R.L.; Camilo, C.M.; Kadowaki, M.A.; Lange, L.; Busk, P.K.; Nascimento, A.S.; Skaf, M.S.; Polikarpov, I. Structure, computational and biochemical analysis of PcCel45A endoglucanase from Phanerochaete chrysosporium and catalytic mechanisms of GH45 subfamily C members (2018), Sci. Rep., 8, 3678 .
[Zeng 2018] Zeng, X.; Xue, D. Increasing of activity and thermostability of cold active butanol-tolerant endoglucanase from a marine Rhodococcus sp. under high concentrations of butanol condition (2018), 3 Biotech, 8, 265 .
[Cecchini 2018] Cecchini, D.A.; Pepe, O.; Pennacchio, A.; Fagnano, M.; Faraco, V. Directed evolution of the bacterial endo-beta-1,4-glucanase from Streptomyces sp. G12 towards improved catalysts for lignocellulose conversion (2018), AMB Express, 8, 74 .
[Zheng 2018] Zheng, F.; Vermaas, J.; Zheng, J.; Wang, Y.; Tu, T.; Wang, X.; Xie, X.; Yao, B.; Beckham, G.; Luo, H. Activity and thermostability of GH5 endoglucanase chimeras from mesophilic and thermophilic parents (2018), Appl. Environ. Microbiol., 85, e02079-18 .
[Cha 2018] Cha, J.H.; Yoon, J.J.; Cha, C.J. Functional characterization of a thermostable endoglucanase belonging to glycoside hydrolase family 45 from Fomitopsis palustris (2018), Appl. Microbiol. Biotechnol., 102, 6515-6523 .
[Jeng 2019] Jeng, W.Y.; Liu, C.I.; Lu, T.J.; Lin, H.J.; Wang, N.C.; Wang, A.H. Crystal structures of the C-terminally truncated endoglucanase Cel9Q from Clostridium thermocellum complexed with cellodextrins and Tris (2019), ChemBioChem, 20, 295-307 .
[Zhao 2018] Zhao, J.; Guo, C.; Zhang, L.; Tian, C. Biochemical and functional characterization of a novel thermoacidophilic, heat and halo-ionic liquids tolerant endo-beta-1,4-glucanase from saline-alkaline lake soil microbial metagenomic DNA (2018), Int. J. Biol. Macromol., 118, 1035-1044 .
[Bashirova 2019] Bashirova, A.; Pramanik, S.; Volkov, P.; Rozhkova, A.; Nemashkalov, V.; Zorov, I.; Gusakov, A.; Sinitsyn, A.; Schwaneberg, U.; Davari, M.D. Disulfide bond engineering of an endoglucanase from Penicillium verruculosum to improve its thermostability (2019), Int. J. Mol. Sci., 20, E1602 .
[Boyce 2018] Boyce, A.; Walsh, G. Expression and characterisation of a thermophilic endo-1,4-beta-glucanase from Sulfolobus shibatae of potential industrial application (2018), Mol. Biol. Rep., 45, 2201-2211 .
[Jensen 2018] Jensen, M.S.; Fredriksen, L.; MacKenzie, A.K.; Pope, P.B.; Leiros, I.; Chylenski, P.; Williamson, A.K.; Christopeit, T.; Ostby, H.; Vaaje-Kolstad, G.; Eijsink, V.G.H. Discovery and characterization of a thermostable two-domain GH6 endoglucanase from a compost metagenome (2018), PLoS ONE, 13, e0197862 .
[Schroeder 2018] Schroeder, C.; Burkhardt, C.; Busch, P.; Schirrmacher, G.; Claren, J.; Antranikian, G. Characterization of a theme C glycoside hydrolase family 9 endo-beta-glucanase from a biogas reactor metagenome (2018), Protein J., 37, 454-460 .